MNXR192524: (2S)-3-(4-hydroxyphenyl)-2-isocyanopropanoate,2-oxoglutarate:oxygen oxidoreductase

Reaction: (2S)-3-(4-hydroxyphenyl)-2-isocyanopropanoate + 2-oxoglutarate + O2 = (2E)-3-(4-hydroxyphenyl)-2-isocyanoprop-2-enoate + CO2 + succinate + H2O
Mass and charge balanced.
Compounds:
- (2S)-3-(4-hydroxyphenyl)-2-isocyanopropanoate (MNXM1108579; chebi:140647), C10H8NO3, charge -1, SMILES [C-]#[N+][C@@H](CC1=CC=C(O)C=C1)C(=O)[O-]
- 2-oxoglutarate (MNXM1368744; chebi:16810), C5H4O5, charge -2, SMILES O=C([O-])CCC(=O)C(=O)[O-]
- O2 (MNXM735438; chebi:15379), O2, charge 0, SMILES O=O
- (2E)-3-(4-hydroxyphenyl)-2-isocyanoprop-2-enoate (MNXM1108581; chebi:140648), C10H6NO3, charge -1, SMILES [C-]#[N+]/C(=C/C1=CC=C(O)C=C1)C(=O)[O-]
- CO2 (MNXM13; chebi:16526), CO2, charge 0, SMILES O=C=O
- succinate (MNXM25; chebi:30031), C4H4O4, charge -2, SMILES O=C([O-])CCC(=O)[O-]
- H2O (WATER; mnx:WATER), H2O, charge 0, SMILES [H]O[H]
EC numbers: 1.14.20.9 (tyrosine isonitrile desaturase)

The same reaction in each source database:
- KEGG R12081 ((2S)-3-(4-hydroxyphenyl)-2-isocyanopropanoate,2-oxoglutarate:oxygen oxidoreductase): (2S)-3-(4-Hydroxyphenyl)-2-isocyanopropanoate + 2-Oxoglutarate + Oxygen <=> (2E)-3-(4-Hydroxyphenyl)-2-isocyanoprop-2-enoate + Succinate + CO2 + H2O
- MetaCyc RXN-19262: (2S)-3-(4-hydroxyphenyl)-2-isocyanopropanoate + 2-oxoglutarate + dioxygen => (2E)-3-(4-hydroxyphenyl)-2-isocyanoprop-2-enoate + succinate + CO2 + H2O
- Rhea 56688: (2S)-3-(4-hydroxyphenyl)-2-isocyanopropanoate + 2-oxoglutarate + O2 = (2E)-3-(4-hydroxyphenyl)-2-isocyanoprop-2-enoate + succinate + CO2 + H2O
